Compound: MK 571
KEGG compound C11239
Also called: Verlukast

Properties:
  Formula: C26H27ClN2O3S2
  Exact mass: 514.1152
  Mol weight: 515.09

Cross-references:
  CAS: 115104-28-4
  PubChem: 13418
  ChEBI: 6619
  NIKKAJI: J364.035C
